Auxin in the Growth, Development, and Stress Tolerance of Horticultural Plants
Roles of Auxin in the Growth, Development, and Stress Tolerance of Horticultural Plants. Qiongdan Zhang, et al. Cells. 2022 Sep;11(17):2761. PMC9454831, F1

An abbreviated cellular model of auxin biosynthesis, transport, and signaling. IAA is biosynthesized from Trp via IPyA by TAA1 and YUCCA in the TAA/YUC pathway. IAA is transported by AUX1/LAX1, PIN, and ABCB proteins. The auxin-induced GH3 enzyme converts active IAA to inactive IAA-amido. Auxin induces ubiquitination and degradation of Aux/IAA proteins via SCFTIR1/AFB. Degradation of the Aux/IAA repressor recovers ARF activity to activate transcription of auxin-responsive genes.
